TRNA modification in Psychrobacter cryohalolentis (strain ATCC BAA-1226 / DSM 17306 / VKM B-2378 / K5)

Class: tRNA modification

Member: tRNA-cytidine(32) 2-sulfurtransferase, gene ttcA (Pcryo_0778), UniProt Q1QCP2, EC 2.8.1.-
  cytidine(32) in tRNA + S-sulfanyl-L-cysteinyl-[cysteine desulfurase] + AH2 + ATP => 2-thiocytidine(32) in tRNA + L-cysteinyl-[cysteine desulfurase] + A + AMP + diphosphate + H(+) [RHEA:57048]
  Cofactors: Mg(2+), [4Fe-4S] cluster
  Location: Cytoplasm
  Evidence for the pathway: by sequence model
